Pathway figure: Regulation of autophagy by ARV
Paper: The Interplay of Reovirus with Autophagy. Hung-Chuan Chiu, et al. Biomed Res Int. 2014;2014:483657. PMC3966329, F1
Candidate Homo sapiens genes, from OCR of the figure and alias matching: PTEN, EIF2A, TFEB

Caption: Regulation of autophagy by ARV. The autophagy process contains several distinct steps, including membrane isolation, nucleation, vesicle formation, fusion of autophagosome with lysosome, and degradation of the cargo followed by release of the degradation products back into the cytosol. The activity of autophagy is regulated by several cellular signaling pathways; mTOR-dependent pathway (via mTORC1), and mTOR-independent pathways (such as TFEB-mediated pathway and cyclical Ca2+-calpain-Gαs and cAMP-Epac-PLC-ε-IP3 pathways). Starvation inhibits mTORC1, a downregulator of autophagy, and also induces dephosphorylation of TFEB resulting in the activation of autophagy []. Infection of ARV promotes autophagy via the action of p17 protein at the various steps of PI3K-Akt-mTORC1 pathway and also on activation of PKR/eIF2α signaling []. In the case of Beclin-1 regulation, Wirawan et al. demonstrated that caspase activation in cells undergoing autophagy has been demonstrated to cleave Beclin-1, thereby inducing apoptosis []. The antiapoptotic protein, Bcl-2, interacts with Beclin-1 and inhibits Beclin 1-dependent autophagy []. Autophagy and apoptosis are basic cellular pathways that are regulated by JNK-mediated Bcl-2 phosphorylation []. JNK1-mediated Bcl-2 phosphorylation interferes with its binding to Beclin-1, thereby promoting autophagy induction []. More recently, a report by Wang et al. demonstrated that Akt-mediated phosphorylation of Beclin-1 increased its interactions with 14-3-3 and vimentin, leading to autophagy inhibition [].
